Curated lipid reactions of one Siganus canaliculatus enzyme (SwissLipids):

1. 2 H(+) + 2 [Fe(II)-cytochrome b5] + (8Z,11Z,14Z,17Z)-eicosatetraenoyl-CoA + O2 => 2 H2O + 2 [Fe(III)-cytochrome b5] + (5Z,8Z,11Z,14Z,17Z)-eicosapentaenoyl-CoA (RHEA:46421)
2. O2 + 2 [Fe(II)-cytochrome b5] + (9Z,12Z,15Z)-octadecatrienoyl-CoA + 2 H(+) => 2 H2O + 2 [Fe(III)-cytochrome b5] + (6Z,9Z,12Z,15Z)-octadecatetraenoyl-CoA (RHEA:47145)
3. 2 H(+) + O2 + (8Z,11Z,14Z)-eicosatrienoyl-CoA + 2 [Fe(II)-cytochrome b5] => (5Z,8Z,11Z,14Z)-eicosatetraenoyl-CoA + 2 H2O + 2 [Fe(III)-cytochrome b5] (RHEA:46425)

Name of this entry: Delta-6 desaturase (Acyl-CoA Delta-6 desaturase, B2KKL4), Siganus canaliculatus.